Reactions and enzymes of one metabolic pathway
1. 4-aminobutanoate + 2-oxoglutarate = succinate semialdehyde + L-glutamate
   enzyme: acetylornithine transaminase (EC 2.6.1.11) [Saccharomyces cerevisiae S288C ARG8; Escherichia coli K-12 argD; Arabidopsis thaliana WIN1; Bacillus subtilis subsp. subtilis str. 168 argD]; beta-alanine—2-oxoglutarate transaminase (EC 2.6.1.120); 4-aminobutyrate-2-oxoglutarate transaminase (EC 2.6.1.19) [Homo sapiens ABAT; Mus musculus Abat; Saccharomyces cerevisiae S288C UGA1; Escherichia coli K-12 gabT, puuE; Bacillus subtilis subsp. subtilis str. 168 gabT]; alanine transaminase (EC 2.6.1.2) [Homo sapiens GPT, GPT2; Mus musculus Gpt, Gpt2; Saccharomyces cerevisiae S288C ALT1; Escherichia coli K-12 alaA, alaC; Arabidopsis thaliana ALAAT1, ALAAT2, GGAT1, GGAT2]; (S)-3-amino-2-methylpropionate transaminase (EC 2.6.1.22) [Homo sapiens ABAT; Mus musculus Abat; Bacillus subtilis subsp. subtilis str. 168 gabT]; diamine transaminase (EC 2.6.1.29) [Escherichia coli K-12 patA]; 5-aminovalerate transaminase (EC 2.6.1.48) [Escherichia coli K-12 gabT]
   note: natural substrates
   ids: KEGG R01648; MetaCyc GABATRANSAM-RXN; SABIO-RK 1785; BRENDA BR47437
2. succinate semialdehyde + NADP+ + H2O = succinate + NADPH + H+
   enzyme: succinate-semialdehyde dehydrogenase [NAD(P)+] (EC 1.2.1.16) [Saccharomyces cerevisiae S288C UGA2; Escherichia coli K-12 sad]; succinate-semialdehyde dehydrogenase (NAD+) (EC 1.2.1.24) [Homo sapiens ALDH2, ALDH5A1; Mus musculus Aldh2, Aldh5a1; Escherichia coli K-12 puuC; Arabidopsis thaliana ALDH5F1]; 2,5-dioxovalerate dehydrogenase (EC 1.2.1.26) [Bacillus subtilis subsp. subtilis str. 168 gucD]; succinate-semialdehyde dehydrogenase (NADP+) (EC 1.2.1.79) [Escherichia coli K-12 gabD; Bacillus subtilis subsp. subtilis str. 168 gabD]; aldose reductase (EC 1.1.1.21) [Homo sapiens AKR1B1; Mus musculus Akr1b7, Akr1b8, Akr1b1; Saccharomyces cerevisiae S288C GRE3]
   note: NADH (see R00713); natural substrates
   ids: KEGG R00714; MetaCyc RXN0-5293,SUCCSEMIALDDEHYDROG-RXN; SABIO-RK 1086; BRENDA BR29388
Gene names in square brackets are Swiss-Prot proteins with that EC number.

Pathway: 4-aminobutanoate degradation II (MetaCyc pathway; reactions matched in BKMS-react)